GTP de novo Synthesis in Helicobacter pylori 26695
Subsystem of iIT341, a genome-scale metabolic model of Helicobacter pylori 26695. It holds 4 reactions and 4 genes.

reaction | equation | compartment | EC | gene rule | PMID
IMPD: IMP dehydrogenase | H2O + IMP + Nicotinamide adenine dinucleotide → H+ + Nicotinamide adenine dinucleotide - reduced + Xanthosine 5'-phosphate | cytosol | 1.1.1.205 | HP0829 | -
GMPS2: GMP synthase | ATP + L-Glutamine + H2O + Xanthosine 5'-phosphate → AMP + L-Glutamate + GMP + 2 H+ + Diphosphate | cytosol | 6.3.5.2 | guaA | -
GK1: Guanylate kinase (GMP:ATP) | ATP + GMP ⇌ ADP + GDP | cytosol | 2.7.4.8 | gmk | -
NDPK1: Nucleoside-diphosphate kinase (ATP:GDP) | ATP + GDP ⇌ ADP + GTP | cytosol | 2.7.4.6 | ndk | -